SynGO synapse annotation of Kif2a
GO-CAM causal activity model. Organism: Mus musculus.
Rationale: Figure 5: conditional knockout of motor protein KIF2A in mice caused a marked reduction in the density of the inhibitory postsynaptic protein gephyrin (GPHN). "These results indicate that KIF2A is necessary for the development and/or maintenance of inhibitory synapses in the cortex and hippocampus and GABAergic signaling." "We analyzed the density of the inhibitory postsynaptic protein gephyrin. We electroporated a plasmid expressing FingRs fused with eGFP at E15.5 to label active gephyrin positive clusters (GPHN-eGFP) on pyramidal neurons (Gross et al., 2013; Figures 5A,B). At P40, pyramidal neurons in the somatosensory cortex displayed a reduced density of gephyrin signal (GPHN-eGFP) in dendrites (-14.9 ± 5.8%, p = 0.014; Figures 5C,D), and more noticeably, in the axon initial segment (AIS) highlighted by TIMP46 immunostaining (van Beuningen et al., 2015; -35.9 ± 8.6%, p = 0.0009; Figures 5E,F). GABAA receptors (GABAARs) mediate a large majority of fast-inhibitory synapses in the adult brain. We used Western blot analysis to assess the relative protein levels of the most abundant subunits of GABAA receptors in cortex and hippocampus. Mutant mice exhibited a significant reduction of GABAAα1 (-43.5 ± 9.5%, p = 0.001) and GABAAα2 (-34.7 ± 14.2%, p = 0.035) subunits, while GABAAα3 and GABAAα5 were unaffected (Figure 5G; Supplementary Figure S1B). The levels of vesicular GABA transporter (Vgat) were also considerably reduced in mutant mice (-33.7 ± 13.6%, p = 0.033; Figure 5H; Supplementary Figure S1C). To corroborate the reduction of inhibitory synapses in the mutant hippocampus, we used immunofluorescence for Vgat and GABAAα2, and noticed a significant reduction in Vgat staining in the pyramidal layer of CA1 along with a reduction in GABAAα2+/Vgat+ cluster density (-19.6% ± 5.2%, p = 0.021; Figures 5I-K).". Experimental description: figure 5; mutant mice were used

Annotated activities:
1. activity of Kif2a [confocal microscopy, knockout: PMID 36733270]
   part of: dendritic transport (occurs in GABA-ergic synapse (part of hippocampal formation)) [PMID 36733270]
2. activity of Kif2a [confocal microscopy, knockout: PMID 36733270]
   part of: dendritic transport (occurs in GABA-ergic synapse (part of cerebral cortex)) [PMID 36733270]

Gene products: Kif2a